Reaction: D-alanine (MNXM1105731) + peptidoglycan dimer with tetrapeptide and tripepetide stems (meso diaminopimelate containing) (MNXM151682) = peptidoglycan dimer with pentapeptide and tripeptide stems (meso-diaminopimelate containing) (MNXM738662) + H2O (WATER)
Mass and charge balanced.
Compounds:
- D-alanine (MNXM1105731; chebi:57416), C3H7NO2, charge 0, SMILES C[C@@H]([NH3+])C(=O)[O-]
- peptidoglycan dimer with tetrapeptide and tripepetide stems (meso diaminopimelate containing) (MNXM151682; metacycM:CPD0-2274), C71H111N13O40, charge -4, SMILES CC(=O)N[C@@H]1[C@@H](O[C@H](C)C(=O)N[C@@H](C)C(=O)N[C@H](CCC(=O)N[C@@H](CCC[C@@H]([NH3+])C(=O)[O-])C(=O)N[C@H](C)C(=O)[O-])C(=O)[O-])[C@H](O[C@@H]2O[C@H](CO)[C@@H](OC3O[C@H](CO)[C@@H](O[C@@H]4O[C@H](CO)[C@@H](O)[C@H](O)[C@H]4NC(C)=O)[C@H](O[C@H](C)C(=O)N[C@@H](C)C(=O)N[C@H](CCC(=O)N[C@@H](CCC[C@@H]([NH3+])C(=O)[O-])C(=O)[O-])C(=O)[O-])[C@H]3NC(C)=O)[C@H](O)[C@H]2NC(C)=O)[C@@H](CO)O[C@@H]1O
- peptidoglycan dimer with pentapeptide and tripeptide stems (meso-diaminopimelate containing) (MNXM738662; metacycM:CPD0-2287), C74H116N14O41, charge -4, SMILES CC(=O)N[C@@H]1[C@@H](O[C@H](C)C(=O)N[C@@H](C)C(=O)N[C@H](CCC(=O)N[C@@H](CCC[C@@H]([NH3+])C(=O)[O-])C(=O)N[C@H](C)C(=O)N[C@H](C)C(=O)[O-])C(=O)[O-])[C@H](O[C@@H]2O[C@H](CO)[C@@H](OC3O[C@H](CO)[C@@H](O[C@@H]4O[C@H](CO)[C@@H](O)[C@H](O)[C@H]4NC(C)=O)[C@H](O[C@H](C)C(=O)N[C@@H](C)C(=O)N[C@H](CCC(=O)N[C@@H](CCC[C@@H]([NH3+])C(=O)[O-])C(=O)[O-])C(=O)[O-])[C@H]3NC(C)=O)[C@H](O)[C@H]2NC(C)=O)[C@@H](CO)O[C@@H]1O
- H2O (WATER; mnx:WATER), H2O, charge 0, SMILES [H]O[H]

The same reaction in each source database:
- ModelSEED: H2O + two linked disacharide pentapeptide and tripeptide murein units (uncrosslinked, middle of chain) = D-Alanine + two linked disacharide tetrapeptide and tripeptide murein units (uncrosslinked, middle of chain)

Names: murein D,D-carboxypeptidase (murein5p3p) (periplasm); MDDCP5pp; murein D,D-carboxypeptidase (murein5p3p); serine-type D-Ala-D-Ala carboxypeptidase
EC numbers: 3.4.16.4 (serine-type D-Ala-D-Ala carboxypeptidase)
Source identifiers: ModelSEED rxn08894
MetaNetX MNXR152199
